Ces2e (MGI:MGI:2443170)
Organism: Mus musculus
Type: Gene Ontology causal activity model

Annotated activities:
- Ces2e has carboxylesterase activity [PMID 15123619]